SAP25: pathway-derived functional interactions
Reactome functional interaction network. Organism: Homo sapiens.

- SAP25 is acted on by [expression control] FOSL2.